Class: enzyme

Ligands:
- GKT136901 (inhibitor, inhibition; pKi 5.8; human; PMID 20942471)
- NSC 780521 (inhibitor, inhibition; pIC50 6.0; human; PMID 28709950)
- compound 7c [PMID: 22041175] (inhibitor, inhibition; pKi 5.9; human; PMID 22041175)
- setanaxib (inhibitor, inhibition; pKi 5.8; human; PMID 22806357)

Target: cytochrome b-245 beta chain
Family: NADPH oxidases
Genes: human CYBB; mouse Cybb; rat Cybb